Organism: Streptococcus mitis B6
Source: RegPrecise 3
Regulator type: RNA regulatory element
Size: 1 genes in 1 operons
Method: comparative genomics reconstruction; positions are relative to the first gene's start codon

Regulated operons:
Operon atcL
  Element: AGTACTACTCAAGGG... at -198 (score 45.9)
  atcL (smi_1543): Calcium-transporting ATPase (EC 3.6.3.8)

Regulon: yybP-ykoY regulon
Regulator family: RF00080
Regulog: yybP-ykoY - Streptococcaceae
